(Araf)2
KEGG glycan G10220

## Properties
- Mass: 282.2
- Composition: (Araf)2

## Cross-references
- CCSD
- GlyTouCan: G18964FB
- JCGGDB: JCGG-STR001599
